Water Pollutants, Chemical
Drosophila melanogaster, Comparative Toxicogenomics Database, MeSH D014874

Water Pollutants, Chemical results in increased activity of protein:
- Decay, CASP9, Cat, GLB1 (PMID 18172893)

Water Pollutants, Chemical results in increased expression of protein:
- grim, hid, rpr (PMID 18172893)

Effects on cell and tissue processes:
- Water Pollutants, Chemical results in increased apoptotic process, in Embryo, Nonmammalian (PMID 18172893)
- Water Pollutants, Chemical results in increased lipid catabolic process, in Embryo, Nonmammalian (PMID 18172893)
- Water Pollutants, Chemical results in decreased mitochondrion organization, in Embryo, Nonmammalian (PMID 18172893)
- Water Pollutants, Chemical affects organism emergence from protective structure, in Embryo, Nonmammalian (PMID 18172893)
- Water Pollutants, Chemical results in increased phosphatidylserine exposure on apoptotic cell surface, in Embryo, Nonmammalian (PMID 18172893)
- Water Pollutants, Chemical results in increased reactive oxygen species biosynthetic process, in Embryo, Nonmammalian (PMID 18172893)
- Water Pollutants, Chemical affects regulation of mitochondrial membrane potential, in Embryo, Nonmammalian (PMID 18172893)
- Water Pollutants, Chemical results in decreased rough endoplasmic reticulum, in Embryo, Nonmammalian (PMID 18172893)
- Water Pollutants, Chemical results in increased superoxide dismutase activity, in Embryo, Nonmammalian (PMID 18172893)
